N-acetylneuraminate degradation in Streptomyces avermitilis (strain ATCC 31267 / DSM 46492 / JCM 5070 / NBRC 14893 / NCIMB 12804 / NRRL 8165 / MA-4680)

Class: Amino-sugar metabolism

Sub-pathway: D-fructose 6-phosphate from N-acetylneuraminate
Step 5 of 5: Glucosamine-6-phosphate deaminase, gene nagB (SAV_3018), UniProt P59689, EC 3.5.99.6
  alpha-D-glucosamine 6-phosphate + H2O = beta-D-fructose 6-phosphate + NH4(+) [RHEA:12172]
  Function: Catalyzes the reversible isomerization-deamination of glucosamine 6-phosphate (GlcN6P) to form fructose 6-phosphate (Fru6P) and ammonium ion.
  Evidence for the pathway: by sequence model
